Organism: Homo sapiens
EC: 7.6.2.5
Location: Multi-pass membrane protein; Mitochondrion outer membrane
General function: Involved in ATP binding
Specific function: Binds heme and porphyrins and functions in their ATP- dependent uptake into the mitochondria. Plays a crucial role in heme synthesis
Domains: ABC_tran (PF00005), ABC_membrane (PF00664)

## Associated metabolites
Heme; Phenylhydrazine; Pheophorbide a

## Gene Ontology
Component: membrane part; intrinsic to membrane; integral to membrane; cell part
Function: nucleoside-triphosphatase activity; transmembrane transporter activity; atpase activity; active transmembrane transporter activity; primary active transmembrane transporter activity; p-p-bond-hydrolysis-driven transmembrane transporter activity; atpase activity, coupled to transmembrane movement of substances; hydrolase activity, acting on acid anhydrides, in phosphorus-containing anhydrides; binding; nucleotide binding; catalytic activity; hydrolase activity; nucleoside binding; purine nucleoside binding; adenyl nucleotide binding; atp binding; pyrophosphatase activity; hydrolase activity, acting on acid anhydrides; transporter activity; adenyl ribonucleotide binding
Process: transmembrane transport; transport; establishment of localization

## References
PMID 14702039, PMID 15489334, PMID 16959974, PMID 10837493, PMID 11955620, PMID 17006453, PMID 16791740

Protein: ATP-binding cassette sub-family B member 6, mitochondrial (gene ABCB6, UniProt Q9NP58, HMDBP08626, locus 2q36); also called Mitochondrial ABC transporter 3, Mt-ABC transporter 3, P-glycoprotein-related protein, Ubiquitously-expressed mammalian ABC half transporter